GLPG1837
Canis lupus familiaris, Comparative Toxicogenomics Database, MeSH C000706350

Effects on cell and tissue processes:
- GLPG1837 inhibits the reaction [ABCB11 protein mutant form results in decreased canalicular bile acid transport], in Kidney, Madin Darby Canine Kidney Cells (PMID 36142670)
